CGSSp9BS68_06957 regulon
Streptococcus pneumoniae SP9-BS68, Abasy Atlas

Targets (4):
- CGSSp9BS68_06952, cation efflux system protein
- CGSSp9BS68_06942, alcohol dehydrogenase, zinc-containing
- CGSSp9BS68_06957, transcriptional regulator, TetR family protein
- CGSSp9BS68_06947, transcriptional regulator, MerR family protein
